TPSD1 (Homo sapiens): relations recorded in Recon X
These relations were computed from reaction records, so a cited paper may support only one of the underlying steps.

TPSD1 catalyses a step that follows the step catalysed by ABCA1 [PMID 200, 1800960, 10574970, 14770309, 14770310, 18195088]; CPA1 [PMID 1309362, 1800960]; CPA2 [PMID 1309362, 1800960]; CPA6 [PMID 1309362, 1800960]; SLC3A1 [PMID 1800960, 10958334, 11546643, 18195088, 19184091]; SLC3A2 [PMID 200, 1800960, 10574970, 12634921, 14770309, 14770310 and 2 more]; SLC43A1 [PMID 1800960, 12930836, 14624363, 15659399]; SLC43A2 [PMID 1800960, 12930836, 14624363, 15659399]; SLC7A5 [PMID 1800960, 12634921, 14770309, 14770310, 19035290]; SLC7A6 [PMID 1800960, 14770309, 14770310]; SLC7A8 [PMID 200, 1800960, 10574970, 14770309, 14770310, 18195088]; SLC7A9 [PMID 1800960, 10958334, 11546643, 18195088, 19184091].
TPSD1 catalyses a step that precedes the step catalysed by ABCA1 [PMID 200, 1800960, 10574970, 14770309, 14770310, 18195088]; CPA1 [PMID 1309362, 1800960]; CPA2 [PMID 1309362, 1800960]; CPA6 [PMID 1309362, 1800960]; SLC38A1 [PMID 1348489, 1376926, 1800960, 7534987, 8954799, 10391915 and 8 more]; SLC38A4 [PMID 1348489, 1376926, 1800960, 7534987, 8954799, 10391915 and 8 more]; SLC3A2 [PMID 200, 1348489, 1376926, 1800960, 7534987, 8954799 and 13 more]; SLC43A1 [PMID 1800960, 12930836, 14624363, 15659399]; SLC43A2 [PMID 1800960, 12930836, 14624363, 15659399]; SLC6A14 [PMID 1348489, 1376926, 1800960, 7534987, 8954799, 10391915 and 9 more]; SLC7A1 [PMID 1348489, 1376926, 1800960, 7534987, 8954799, 10391915 and 8 more]; SLC7A2 [PMID 1348489, 1376926, 1800960, 7534987, 8954799, 10391915 and 8 more]; SLC7A3 [PMID 1348489, 1376926, 1800960, 7534987, 8954799, 10391915 and 8 more]; SLC7A5 [PMID 1800960, 14770309, 14770310]; SLC7A6 [PMID 1800960, 11546643, 14770309, 14770310, 18195088]; SLC7A7 [PMID 1800960, 11546643, 18195088]; SLC7A8 [PMID 200, 1800960, 10574970, 14770309, 14770310, 18195088].
TPSD1 controls consumption of Kinetensin 1-3 [PMID 1800960]; L-leucine [PMID 1800960].
TPSD1 controls production of Kinetensin 1-3 [PMID 1800960]; L-leucine [PMID 1800960].